Eliminative signaling by IFN1
Hope and Fear for Interferon: The Receptor-Centric Outlook on the Future of Interferon Therapy. Serge Y. Fuchs. J Interferon Cytokine Res. 2013 Apr;33(4):211-225. PMC3624693, F2

Eliminative signaling by IFN1. The concept of eliminative signaling (Huangfu and Fuchs ) is illustrated specifically on the example of IFN1 responses. IFN1 binds to the receptor (IFNAR) to activate JAK (stem signaling). JAK serves as a central signaling dispatcher that further distributes the cascades between forward signaling (ie, activation of STAT resulting in the transcriptional activation of ISGs) and eliminative signaling [ie, activation of protein kinase D2 (PKD2) and subsequent downregulation of the receptor]. Unrelated ligands such as vascular endothelial growth factor (VEGF) or tumor necrosis factor-α (TNF-α) could utilize PKD2 or basal pathway to eliminate the receptor without benefits of forward signaling and ISG induction.

Automatic matches of the figure's words to Homo sapiens gene names (unchecked): JAK2, JAK3, CSNK1A1, TYK2, PKD2, JAK1, IFNAR1, TNF, STAT4, VEGFB, STAT5B, STAT6, STAT3, STAT5A, STAT2, PGF, VEGFD, VEGFC, VEGFA, STAT1
